holo-[ACP] + 6 malonyl-CoA + 6 NADPH + 12 H(+) = (2E,7S,8E,11S)-7,11-dihydroxydodeca-2,8-dienoyl-[protein] + 6 CO2 + 6 NADP(+) + 6 CoA + 3 H2O
Rhea reaction RHEA:75391

Left side:
- holo-[ACP]: GENERIC:9685; reactive part O-(pantetheine-4'-phosphoryl)-L-serine residue (CHEBI:64479)
- 6 x malonyl-CoA [malonyl-CoA(5−)]: CHEBI:57384; formula C24H33N7O19P3S, charge -5; SMILES CC(C)(COP(=O)([O-])OP(=O)([O-])OC[C@H]1O[C@@H](n2cnc3c(N)ncnc32)[C@H](O)[C@@H]1OP(=O)([O-])[O-])[C@@H](O)C(=O)NCCC(=O)NCCSC(=O)CC(=O)[O-]
- 6 x NADPH [NADPH(4−)]: CHEBI:57783; formula C21H26N7O17P3, charge -4; SMILES NC(=O)C1=CN([C@@H]2O[C@H](COP(=O)([O-])OP(=O)([O-])OC[C@H]3O[C@@H](n4cnc5c(N)ncnc54)[C@H](OP(=O)([O-])[O-])[C@@H]3O)[C@@H](O)[C@H]2O)C=CC1
- 12 x H(+) [hydron]: CHEBI:15378; formula H, charge 1; SMILES [H+]
Right side:
- (2E,7S,8E,11S)-7,11-dihydroxydodeca-2,8-dienoyl-[protein]: GENERIC:21272; reactive part O-[S-(7S,11S,2E,8E)-7,11-dihydroxydodeca-2,8-dienoylpantetheine-4'-phosphoryl]serine residue (CHEBI:747049)
- 6 x CO2 [carbon dioxide]: CHEBI:16526; formula CO2, charge 0; SMILES O=C=O
- 6 x NADP(+) [NADP(3−)]: CHEBI:58349; formula C21H25N7O17P3, charge -3; SMILES NC(=O)c1ccc[n+]([C@@H]2O[C@H](COP(=O)([O-])OP(=O)([O-])OC[C@H]3O[C@@H](n4cnc5c(N)ncnc54)[C@H](OP(=O)([O-])[O-])[C@@H]3O)[C@@H](O)[C@H]2O)c1
- 6 x CoA [coenzyme A(4−)]: CHEBI:57287; formula C21H32N7O16P3S, charge -4; SMILES CC(C)(COP(=O)([O-])OP(=O)([O-])OC[C@H]1O[C@@H](n2cnc3c(N)ncnc32)[C@H](O)[C@@H]1OP(=O)([O-])[O-])[C@@H](O)C(=O)NCCC(=O)NCCS
- 3 x H2O [water]: CHEBI:15377; formula H2O, charge 0; SMILES O
Status: approved, chemically balanced.

Literature: PMID:23356934, PMID:20222707, PMID:22406519
